MNXR164100: reaction in the MetaNetX namespace

Reaction: a Ca2+-loaded apo-[coelenterazine-binding protein] + a coelenterazine = a coelenterazine-[coelenterazine-binding protein] + 3 Ca(2+)
Not balanced or not checked.

The same reaction in each source database:
- MetaCyc RXN-18859: a coelenterazine-[coelenterazine-binding protein] + 3 Ca2+ => a coelenterazine + a Ca2+-loaded apo-[coelenterazine-binding protein]
